solasodine glycosylation

Organisms with evidence: Solanum aculeatissimum, Solanum lycopersicum, Solanum melongena, Solanum tuberosum
Source: PlantCyc 17.0

Identifier: PWY18C3-4
Pathway class: Alkaloid Biosynthesis
Part of: superpathway of glycoalkaloid metabolism (Solanaceae)
Linked pathways: solasodine -> solasodine and soladulcidine biosynthesis
Expected taxonomic range: Solanaceae
References: PMID 18616273, 17265223, 12913278, 15581508, 22460423, 15670922, 23229144, 21401040, 21468635, 16669774, 10521532, 12538870, 8957283, 9241353, 12833182, 11672729, 15821879, 9076990

Summary:
Solasodine also referred to as tomatidenol is the main steroidal alkaloid aglycone in Solanum melongena from which the steroidal glycoalkaloids such as solasodine 3-O-β-D-glucoside, solasodine 3-O-β-D-galactoside and others are formed in unripe fruits. Together with the steroidal saponins (melongosides), which are derivatives of e.g. diosgenin and accumulate in the roots, they form the bulk of steroidal glycosides found in this plant. Solanum melongena is able to synthesize both steroidal saponins and glycoalkaloids and has therefore been a suitable subject for studying the respective pathways. In comparison to the high variety and number of steroidal saponins in plants the glycoalkaloids show less diversity and are scarcer in nature which make the Solaneceae the best resource for this type of steroidal glycosides as shown in analyses of various Solanum tuberosum cultivars [PMID 18616273] and other members of the Solaneceae family [PMID 17265223]. The bioactivities of steroidal saponins and glycoalkaloids have been extensively investigated in the Solaneceae family [PMID 12913278]. The compound class of steroidal glycosides are considered toxic for humans in which toxicity depends on the aglycone type and attached sugar moieties. Numerous studies have been carried out to assess the risk they may pose to human food safety and nutrition (see also α-tomatine biosynthesis). In addition, steroidal glycoalkaloids have been shown to inhibit pre-implantation embryo development [PMID 15581508]. On the other side steroidal glycoalkaloids have been considered as mother compounds for novel cancer drugs [PMID 22460423] because of their ability to efficiently induce apoptosis and cell cycle arrest [PMID 15670922]. This is one of the reasons to investigate and maximize the yield of steroidal alkaloids such as solasodine for medicinal purposes. Solasodine and its glucosylated derivative solasodine 3-O-β-D-glucoside may also act as phytoalexins and are increasingly formed when plants are attacked by pathogens such as Fusarium oxysporum. The mode of action in such cases is the inhibition of hyphae formation in the fungus [PMID 23229144]. The many facets of steroidal glycoalkaloids and respective aglycones with respect to their antimicrobial, anticancer, antipyretic and anti-inflammatory properties have been addressed in various reviews [PMID 21401040]. The glycosylation of solasodine is carried out by glycosyltransferases from a variety of plant species. Glycosyltransferases which modify sterols have been in the focus of research for a long time because of the important role sterols play as structural (membranes) and functional (signaling molecules, hormones, defense) components in developmental and growth processes [PMID 21468635, 16669774]. Bioinformatics and genetic analyses allowed to document specific domains in glycosyltransferases and sterol glycosyltransferases in particular which makes the identification of newly detected enzymes and their possible molecular function significantly more efficient [PMID 10521532, 12538870]. Solasodine (see solasodine biosynthesis) is glycosylated in various species of the Solaneceae family. A solasodine 3-O-glucosyltransferase has been observed in protein extracts from leaves of eggplant (Solanum melongena) seedlings. It could be demonstrated that the partially purified solasodine 3-O-glucosyltransferase was able to glucosylate the 3-O-position of solasodine forming solasodine 3-O-β-D-glucoside [PMID 8957283, 9241353]. It appears that the solasodine 3-O-glucosyltransferase also glucosylated spirostane-type sapogenins which resulted in the discussion whether or not the glucosylation of steroidal alkaloids such as solasodine and diosgenin, the precursor for steroidal sapogenins, is carried out by a single enzyme or separate enzymes. Studies to this effect yielded ambiguous results and remain to be resolved [PMID 8957283, 9241353, 11672729]. Although the importance of certain amino acid residues has been revealed for the full catalytic activity of the Solanum melongena solasodine 3-O-glucosyltransferase [PMID 12833182] only partial isolated DNA sequences from Solanum melongena have been associated with the solasodine 3-O-glucosyltransferase activity and the gene still remains to be identified and functionally characterized [PMID 15821879]. However, the solasodine 3-O-glycosyltransferase encoded by GT4A from Solanum aculeatissimum has been cloned, recombinant expressed and functionally characterized [PMID 15821879, 17204296]. The galactosylation of solasodine to form solasodine 3-O-β-D-galactoside has been observed in Solanum lycopersicum where the GAME1 codes for a tomatidine 3-O-galactosyltransferase but shows comparable activities towards solasodine. The question whether or not the SGT1 encoded glycosyltransferase in Solanum tuberosum glucosylates or galactosylates steroidal alkaloids was for some time a matter of debate [PMID 9076990]. It was later shown that the SGT1 encoded protein was much more active with UDP-α-D-galactose than with UDP-α-D-glucose hence acting as galactosyltransferase rather than glucosyltransferase [PMID 17204296].

Reaction steps:
1. solasodine + UDP-α-D-galactose => solasodine 3-O-β-D-galactoside + UDP + H+ (EC 2.4.1; RXN18C3-13)
   enzyme: solasodine 3-O-galactosyltransferase [Solanum tuberosum], encoded by SGT1; evidence: PMID 9076990. Note: A cDNA clone was isolated from wound induced potato Solanum tuberosum tuber phelloderm. The cDNA was recombinantly expressed in yeast cells and the molecular weight was determined at 55.3 kDa. The protein was shown to catalyze the glycosylation of the aglycone solanidine to γ-solanine.
   enzyme: solasodine 3-O-galactosyltransferase [Solanum lycopersicum], encoded by GAME1; evidence: PMID 23788733, 22180624. Note: The gene presumably encoding for a steroidal alkaloid galactosyltransferase was identified in Solanum lycopersicum using the nucleic acid sequence of the galactosyltransferase encoded by SGT1 from Solanum tuberosum. The tomato gene named GAME1 (Glycoalkaloid metabolism 1) exhibited a 91% amino acid identity with the potato SGT1 gene. GAME1 was localized to chromosome 7 and shown to cluster with 6 coexpressed genes involved in the biosynthesis of glycoalkaloids in Solanum lycopersicum. GAME1 was recombinant expressed in E. coli, purified and subjected to biochemical assays. It could be demonstrated that the GAME1 encoded protein was very specific for tomatidine and UDP-α-D-galactose producing tomatidine galactoside in the process. In addition, metabolic profiling of GAME1 silenced plants revealed a changed composition of steroidal alkaloids with a strong reduction of α-tomatine and the accumulation of the tomatidine galactoside precursors solasodine and tomatidine strongly indicating the molecular function of the GAME1 encoded protein as tomatidine 3-O-β-D-galactosyltransferase. Furthermore, the GAME1 encoded protein also galactosylated solasodine substantially forming solasodine 3-O-β-D-galactoside with a relative activity of 82.3% in comparison to tomatidine. The addition of α-D-galactopyranose to tomatidine is the first step in building the lycotetraose moiety characteristic for α-tomatine [PMID 22180624, 23788733]. Earlier studies with crude and partially purified enzyme preparations from tomato leaves had already shown the existence of the tomatidine galactosyltransferase and the ascertainment of some of the proteins physico-chemical properties. However, at this time the enzyme could not be linked to an coding gene. GAME1 is developmentally expressed in tomato with its highest expression in green fruits and leaves and decreased expression in ripening fruits. The latter was confirmed by an inhibitor of the ethylene signaling pathway, i.e. 1-methylcyclopropene which showed that GAME1 expression is negatively correlated to the formation of ethylene associated to fruit ripening.
2. UDP-α-D-glucose + solasodine => UDP + solasodine 3-O-β-D-glucoside + H+ (EC 2.4.1.173; RXN-12123)
   enzyme: solasodine 3-O-glucosyltransferase [Solanum aculeatissimum], encoded by GT4A; evidence: PMID 15821879, 17204296. Note: The gene putatively encoding a solasodine 3-O-glycosyltransferase (GT4A) has been identified from genomic DNA of Solanum aculeatissimum utilizing homologous regions of various plant glycosyltransferases. Bioinformatics analysis revealed domain signatures typical for pant glycosyltransferases such as the PSPG-box but also internal conserved sequences found only in Solanecea glycosyltransferases. The solasodine 3-O-glycosyltransferase gene (GT4A) was expressed in all tissues of Solanum aculeatissimum and was found to be suppressed by wounding which indicates that GT4A acts as a negative regulator in the respective signaling pathway. The gene was cloned, recombinant expressed in E. coli and subjected to biochemical assays to determine substrate specificity and physico-chemical parameters of the protein. The recombinant protein was able to glucosylate both steroidal saponins, i.e. diosgenin and (20S,22S,25S)-22,25-epoxyfurost-5-ene-3-β,26-diol and steroidal alkaloids such as solasodine and tomatidine. Hence, in Solanum aculeatissimum the glucosylation of both groups of compounds is catalyzed by a single enzyme. The GT4A encoded protein only accepted UDP-α-D-glucose as sugar donor and did not galactosylate any of the tested steroidal saponins and alkaloids. The amino acid residues His369 and Glu377 as well as Cyc121, Cys 247 and Cys370 were shown to be essential for the GT4A encoded protein activity as verified in chimeric proteins formed with the potato glycosyltransferase (SGT).
   enzyme: solasodine 3-O-glucosyltransferase [Solanum melongena], gene not recorded; activated by Tween 80, 2-sulfanylethan-1-ol; inhibited by UDP, p-chloromercuribenzoate, deoxycholate, Cu2+, Hg2+, Zn2+; evidence: PMID 12833182, 11672729, 15821879. Note: The enzymatic activity of a solasodine 3-O-glucosyltransferase has been observed in protein extracts from leaves of eggplant (Solanum melongena) seedlings. The crude, lipid depleted supernatant of high speed centrifugation was tested in biochemical assays to determine substrate specificity and physico-chemical parameters of the protein. It could be demonstrated that the partially purified solasodine 3-O-glucosyltransferase was able to glucosylate the 3-O-position of solasodine forming solasodine 3-O-β-D-glucoside [PMID 8957283, 9241353]. The observation that the protein fraction from Solanum melongena also glucosylated spirostane-type sapogenins had given rise to the question whether or not the glucosylation of steroidal alkaloids such as solasodine and diosgenin, the precursor for steroidal sapogenins, is carried out by a single enzyme or separate enzymes. Studies to this effect yielded ambiguous results and remain to be resolved [PMID 8957283, 9241353, 11672729]. The importance of certain amino acid residues such as L-histidine, L-glutamate, L-lysine, L-cysteine, L-tyrosine and L-tryptophan for full catalytic activity of the Solanum melongena solasodine 3-O-glucosyltransferase has been demonstrated. In addition, the modulation of solasodine 3-O-glucosyltransferase activity by phospholipids, i.e. phosphocholine and palmitoyl sphingomyelin could be demonstrated indicating a possible membrane association or location of the enzyme. Various isolated DNA sequences from Solanum melongena have been associated with the solasodine 3-O-glucosyltransferase activity but the gene still remains to be identified and functionally characterized.
   enzyme: soladodine glucosyltransferase [Withania somnifera], encoded by SGTL1; evidence: PMID 17324374, 17293176. Note: SGTL1 can be classified as a UDP-glucose:sterol-glucosyltransferase based on direct in vitro assays. Previous experiments had detected this enzymatic activity in Withania somnifera leaf extracts before the gene was cloned. SGTL1 accepts a broad range of sterol substrates and showed the highest activity with 3-β-hydroxyandrost-5-en-17-one. But, it also acts with pregnenolone, sitosterol, stigmasterol, deactyl 16-DPA, transandrosterone, 3-β-16,17-α-epoxypregnenolene, brassicasterol, and ergosterol. But, unlike the related SGT from Arabidopsis, SGTL1 does not act on cholesterol or 5-α-cholestan-3β-ol. This indicates that the enzyme has a preference for sterols without a side chain and it also appears to have a higher affinity forr compounds that have a methyl group over an ethyl group at C24. SGTL1 did not accept any sugar donors other than UDP-D-glucose. SGTL1 has two putative transmembrane domains, suggesting that it should be membrane-bound, however it might be only loosely associated with membranes as 70% of the activity was detected in the soluble fraction when the enzyme was partially purified from E. coli. Expression analyses indicate that SGTL1 transcript levels rise in response to salicylate. This may indicate a role for SGTL1 in promoting plant defense. Withania somnifera plants produce a number of specialized secondary metabolites, including steroidal withanolides and glycowithanolides that could potentially be be synthesized with the help of SGTL1. In addition to protecting plants, some of these compunds have proved beneficial for human health [PMID 16818501, 11408168].

Genes (4): SGT1, GAME1, GT4A, SGTL1
